Pathway figure: The interplay between purinergic signaling and ComC activation during mobilization of HSPCs
Paper: NLRP3 inflammasome couples purinergic signaling with activation of the complement cascade for the optimal release of cells from bone marrow. Mariusz Z. Ratajczak, et al. Leukemia. 2019;33(4):815-825. PMC6477784, F3
Automatic matches of the figure's words to Homo sapiens gene names (unchecked): PLCB2, C5, HMGB1, S100A9

Caption: The interplay between purinergic signaling and ComC activation during mobilization of HSPCs. Pro-mobilizing agents (e.g., G-CSF) activate innate immunity cells (e.g., granulocytes or monocytes) to secrete proteolytic and lipolytic enzymes as well as several DAMPs, including ATP, Hmgb1, and S100a9. ATP is a potent activator of the inflammasome, which potentiates, through the P2X7 receptor, the release of HMGB1 and S100a9 from innate immunity cells, and stimulates via P2Y receptors the degranulation of neutrophils, which release more PLC-β2 and proteolytic enzymes. In the next step, HGMB1 and S100a9 proteins activate the complement cascade (ComC) in the MBL-dependent pathway, and PLC-β2 disrupts lipid rafts on the surface of HSPCs, which play a role in the retention of HSPCs in BM stem cell niches. Thus, both DAMPs and PLC-β2 promote effective mobilization. At the same time, ATP is processed to adenosine by CD39 and CD73 ectonucleotidases, which inhibits the mobilization process by (i) upregulating heme oxygenase 1 (HO-1) and inducible nitric oxide synthetase (iNOS) in HSPCs and innate immunity cells and (ii) inhibiting the degranulation of neutrophils. The ComC, together with the CoaC, is activated in the MBL-dependent pathway, which releases C5 cleavage fragments, which are in turn crucial in inducing the egress of HSPCs from BM into PB. Pathways promoting mobilization are shown by red arrows and the adenosine inhibitory pathway by a black arrow. There are also indicated three phases of mobilization—initiation phase (activation of NRLP3 inflammasome and release of DAMPs activating the MBL pathway of ComC), amplification phase (NRLP3 products and alternative ComC activation pathway amplify sterile inflammation in BM), and the execution phase (ComC cleavage fragments and activation of CoaC permeabilize BM–PB barrier to facilitate the egress of HSPCs). (adapted from Adamiak M. et al. Oncotarget, 2018, Vol. 9, (No. 90), pp: 36052-36054)
